GSK3B: pathway-derived functional interactions
Reactome functional interaction network. Organism: Homo sapiens.

GSK3B acts on [activation, catalysis, inhibition, same complex, same reaction, shared input] DVL1.
GSK3B acts on [activation, catalysis] GLI2, GLI3, GYS1.
GSK3B acts on [activation] ACTB, AR, AURKA, BAZ1B, DDX21, DEK, ERCC6, MAX, MYBBP1A, MYC, MYO1C, NFATC1, NFATC2, NR3C1, POLR1A, POLR1B, POLR1C, POLR1D, POLR1E, POLR1F, POLR1G, POLR1H, POLR2E, POLR2F, POLR2H, POLR2K, POLR2L, SF3B1, SMARCA5, TAF1A, TAF1B, TAF1C, TAF1D, TBP, TP53, TSC1, TSC2.
GSK3B acts on [catalysis, same complex] APC2, CSNK1G3, PPP2CB, PPP2R5B, PPP2R5C, PPP2R5E.
GSK3B acts on [catalysis] CCND1, CDK4, CDK5, CDK5R1, CRMP1, DPYSL2, DPYSL3, DPYSL4, DPYSL5, FYN, GYS2, HSF1, MITF, NRP1, PLXNA1, PLXNA2, PLXNA3, PLXNA4, SEMA3A, SUFU.
GSK3B acts on and is acted on by [activation, catalysis, same complex, shared input] PPP2R5A.
GSK3B acts on and is acted on by [catalysis, same complex] CSNK1G2.
GSK3B acts on and is inhibited (-) by [activation, catalysis, inhibition, same complex] PPP2R5D.
GSK3B acts on and is inhibited (-) by [activation, inhibition, same complex, same reaction, shared input] FRAT1.
GSK3B inhibits (-) [inhibition, shared input] GSK3A.
GSK3B is acted on by [activation, catalysis, inhibition, same complex, same reaction, shared input] AXIN1, CSNK1A1.
GSK3B is acted on by [activation, catalysis, inhibition, same complex, shared input] AMER1, APC, CTNNB1.
GSK3B is acted on by [activation, catalysis, inhibition, same complex] CSNK1D, CSNK1E.
GSK3B is acted on by [activation, catalysis] AKT2.
GSK3B is acted on by [activation] CSNK1G1, ILK, PARD6A, PRKCZ, PTK2B.
GSK3B is acted on by [catalysis, same complex, same reaction, shared input] DVL2, DVL3.
GSK3B is acted on by [catalysis, same reaction] PRKACA.
GSK3B is acted on by [catalysis] ADRM1, PRKACB, PRKACG, PSMA1, PSMA2, PSMA3, PSMA4, PSMA5, PSMA6, PSMA7, PSMB1, PSMB2, PSMB3, PSMB4, PSMB5, PSMB6, PSMB7, PSMC1, PSMC2, PSMC3, PSMC4, PSMC5, PSMC6, PSMD1, PSMD11, PSMD12, PSMD13, PSMD14, PSMD2, PSMD3, PSMD6, PSMD7, PSMD8, SEM1.
GSK3B is acted on by [expression control] CEBPA.
GSK3B is functionally linked, without direction, to [activation, catalysis, inhibition] AKT1.
GSK3B is functionally linked, without direction, to [activation, inhibition] JUN, MAPT.
GSK3B is functionally linked, without direction, to [catalysis, inhibition] AKT3.
GSK3B is functionally linked, without direction, to [same complex, same reaction, shared input] FRAT2, FZD1, FZD2, LRP6, WNT1, WNT8A, WNT8B.
GSK3B is functionally linked, without direction, to [same complex, same reaction] LRP5.
GSK3B is functionally linked, without direction, to [same complex, shared input] BTRC, CUL1, FBXW11, FZD5, RBX1, RPS27A, RUNX2, SKP1, TP63, UBA52, UBB, UBC.
GSK3B is functionally linked, without direction, to [same complex] AXIN2, CAV1, PIN1, PPP2CA.
GSK3B is functionally linked, without direction, to [same reaction] MAPK14.
GSK3B is functionally linked, without direction, to [shared input] PPP1CC, PPP1R3A.
GSK3B is inhibited by (-) [inhibition, same complex, same reaction, shared input] WNT3A.
GSK3B is inhibited by (-) [inhibition] ARR3, ARRB1, ARRB2, CSNK2A2, CSNK2A3, SAG.